phenylphenalenone biosynthesis

8 reactions in ModelSEED biochemistry, ordered through shared intermediates.

1. p-coumaroyl-CoA:malonyl-CoA C-coumaroyltransferase (decarboxylating) (rxn14243): H+ + Malonyl-CoA + 4-Coumaroyl-CoA <=> CoA + CO2 + p-Coumaroyl-diketide-CoA. EC 2.3.1.-, 2.3.1.218
2. RXN-11254.c (rxn21580): p-Coumaroyl-diketide-CoA => CoA + (4E)-5-(4-hydroxyphenyl)-3-oxopent-4-enoic acid
3. RXN-11255.c (rxn21581): H+ + Cinnamoyl-CoA + (4E)-5-(4-hydroxyphenyl)-3-oxopent-4-enoic acid <=> CoA + CO2 + (1E,6E)-1-(4-hydroxyphenyl)-7-phenylhepta-1,6-diene-3,5-dione
4. RXN-11253.c (rxn21579): (1E,6E)-1-(4-hydroxyphenyl)-7-phenylhepta-1,6-diene-3,5-dione + 2 Donor-H2 <=> H2O + 2 Acceptor + (4E,6E)-1-(4-hydroxyphenyl)-7-phenylhepta-4,6-dien-3-one
5. RXN-11251.c (rxn21578): (4E,6E)-1-(4-hydroxyphenyl)-7-phenylhepta-4,6-dien-3-one => 1-phenyl-7-(3,4-dihydroxyphenyl)-hepta-1,3-dien-5-one
6. RXN-11247.c (rxn21574): 1-phenyl-7-(3,4-dihydroxyphenyl)-hepta-1,3-dien-5-one <=> 6 H+ + 1H-phenalen-1-one, 2,6-dihydroxy-9-phenyl-
7. RXN-11248.c (rxn21575): 2-hydroxy-9-phenyl-phenalen-1-one => 1H-phenalen-1-one, 2,6-dihydroxy-9-phenyl-
8. RXN-11256.c (rxn21582): 2-hydroxy-9-phenyl-phenalen-1-one <=> 1H-Phenalen-1-one, 2-methoxy-9-phenyl-

Classes: Polyketide Biosynthesis; Secondary Metabolite Biosynthesis